MNXR204630: reaction in the MetaNetX namespace

Reaction: D-glucuronate + Donepezil Metabolite M9 = Donepezil Metabolite M13 + H2O
Mass and charge balanced.

The same reaction in each source database:
- VMH DNPZ_M13_GLCAASE: Water + Donepezil Metabolite M13 => D-glucuronate + Donepezil Metabolite M9
- VMH DNPZ_M13_GLCAASEe: Water + Donepezil Metabolite M13 => D-glucuronate + Donepezil Metabolite M9
- VMH DNPZ_M13_GLCAASEepp: Water + Donepezil Metabolite M13 => D-glucuronate + Donepezil Metabolite M9
